PHO23 (SGD:S000005041)
Organism: Saccharomyces cerevisiae S288C
Type: Gene Ontology causal activity model

Annotated activities:
- PHO23 has histone H3K4me3 reader activity [PMID 17142463]
- PHO23 acts in negative regulation of rDNA heterochromatin formation [PMID 16286008]
- PHO23 acts in positive regulation of transcription by RNA polymerase II [PMID 17210643]
- PHO23 acts in positive regulation of invasive growth in response to glucose limitation [PMID 18202364]
- PHO23 acts in negative regulation of transcription by RNA polymerase I [PMID 19270272]
- PHO23 acts in negative regulation of silent mating-type cassette heterochromatin formation [PMID 16286008]
- PHO23 acts in positive regulation of transcription by RNA polymerase II (part of cellular response to heat) [PMID 20398213]
- PHO23 acts in chromatin organization [PMID 10805724]
- PHO23 acts in positive regulation of transcription by RNA polymerase II (part of cellular response to heat; input CTT1) [PMID 20398213]
- PHO23 acts in positive regulation of transcription by RNA polymerase II (part of cellular response to heat; input ALD3) [PMID 20398213]
- PHO23 has zinc ion binding [PMID 30358795]
Other statements:
- PHO23 (located in nucleus) [PMID 11914276]
- PHO23 (part of Rpd3L complex) [PMID 16286007]
- PHO23 (part of Rpd3L-Expanded complex) [PMID 19040720]
- PHO23 (part of histone deacetylase complex) [PMID 12672825]